Organism: Homo sapiens
Location: Isoform 4:Cell membrane
General function: Involved in Rab GTPase binding
Specific function: Isoform 1 acts as a RAB27A effector protein and plays a role in cytotoxic granule exocytosis in lymphocytes. It is required for cytotoxic granule docking at the immunologic synapse. Isoform 4 binds phosphatidylserine (PS) and phosphatidylinositol- 4,5-bisphosphate (PIP2) and promotes the recruitment of glucagon- containing granules to the cell membrane in pancreatic alpha cells. Binding to PS is inhibited by Ca(2+) while binding to PIP2 is Ca(2+) insensitive
Domains: C2 (PF00168)

Associated metabolites:
Guanosine triphosphate

Gene Ontology:
Function: cation binding; rab gtpase binding; small gtpase regulator activity; gtpase regulator activity; nucleoside-triphosphatase regulator activity; enzyme regulator activity; zinc ion binding; transition metal ion binding; binding; metal ion binding; ion binding
Process: transport; protein transport; establishment of localization; intracellular protein transport

References:
PMID 14702039, PMID 15489334, PMID 17974005, PMID 16554811, PMID 10997877, PMID 18266782, PMID 18812475, PMID 17182843, PMID 18940603

Protein: Synaptotagmin-like protein 2 (gene SYTL2, UniProt Q9HCH5, HMDBP08591, locus 11q14); also called Breast cancer-associated antigen SGA-72M, Exophilin-4